bisabolene biosynthesis (engineered)

Organisms with evidence: Saccharomyces cerevisiae, Arabidopsis thaliana, Homo sapiens, Escherichia coli str. K-12 substr. MG1655, Saccharolobus shibatae, Halobacterium salinarum NRC-1, Methanocaldococcus jannaschii, Hevea brasiliensis, Penicillium aethiopicum, Methanothermobacter marburgensis str. Marburg, Mentha x piperita, Capsicum annuum, Artemisia annua, Ips pini, Clarkia breweri, Aspergillus stellatus, Ginkgo biloba, Mycobacterium tuberculosis H37Rv, Solanum lycopersicum, Diaporthe amygdali, Picea abies, Abies grandis, Pseudotsuga menziesii, Vitis vinifera, Zea mays, Santalum album, Santalum austrocaledonicum
Source: MetaCyc

Identifier: PWY-7102
Pathway class: Sesquiterpenoid Degradation
Linked pathways: (E)-α-bisabolene -> (E)-α-bisabolene
Expected taxonomic range: Eukaryota; Pseudomonadota
Expected taxonomic range: Eukaryota; Pseudomonadota

Steps:
1. isopentenyl diphosphate <=> prenyl diphosphate (EC 5.3.3.2; IPPISOM-RXN)
   enzyme: IPP isomerase [Saccharomyces cerevisiae], encoded by IDI1 (YPL117C); located in cytoplasm
   enzyme: isopentenyl diphosphate isomerase [Arabidopsis thaliana], encoded by IPP2 (At3g02780), IPP1 (At5g16440)
   enzyme: isopentenyl-diphosphate delta-isomerase [Homo sapiens], encoded by IDI1 (Q13907); activated by Mg2+ (allosteric); located in peroxisome
   enzyme: isopentenyl-diphosphate Δ-isomerase [Escherichia coli], encoded by idi (b2889); cofactors: Zn2+, Mg2+; inhibited by bromohydrin of isopentenyl pyrophosphate, iodoacetamide; located in cytosol
   enzyme: isopentenyl-diphosphate delta-isomerase [Homo sapiens], encoded by IDI2 (Q9BXS1); located in peroxisome
   enzyme: isopentenyl-diphosphate δ-isomerase [Sulfolobus shibatae], encoded by fni (J5U23_00185); cofactors: Mg2+, FMN
   enzyme: isopentenyl pyrophosphate isomerase, gene not recorded
   enzyme: IPP isomerase [Halobacterium sp. NRC-1], encoded by idiA (A0A4D6GUU4)
   enzyme: IPP isomerase [Methanocaldococcus jannaschii], encoded by fni (MJ0862)
2. prenyl diphosphate + isopentenyl diphosphate => geranyl diphosphate + diphosphate (EC 2.5.1.1; GPPSYN-RXN)
   enzyme: dimethylallyltransferase [Saccharomyces cerevisiae], encoded by FPP1 (YJL167W); located in cytoplasm
   enzyme: dimethylallyltransferase [Homo sapiens], encoded by FDPS (P14324); cofactors: Mg2+
   enzyme: geranyl pyrophosphate synthase [Hevea brasiliensis], encoded by hbgg (Q94ID7)
   enzyme: geranyl diphosphate synthase [Penicillium aethiopicum], encoded by VrtD (D7PHZ5)
   enzyme: geranylpyrophosphate synthase [Arabidopsis thaliana], encoded by GPPS (At2g34630); located in chloroplast
   enzyme: dimethylallyltranstransferase [Methanothermobacter marburgensis], encoded by idsA (MTBMA_c05390); activated by Mn2+ (allosteric), Mg2+ (allosteric)
   enzyme: geranyl pyrophosphate synthase [Mentha x piperita], encoded by GPPS-lsu (Q9SBR3) + GPPS-ssu (Q9SBR4); inhibited by zoledronate (competitive), pamidronate, minodronate (competitive), alendronate, herbicide 14A, risedronate
   enzyme: geranyl diphosphate synthase, gene not recorded (protein GPPS.SSU + GPPS.LSU)
   enzyme: geranyl diphosphate synthase, gene not recorded (protein stellata-2,6,19-triene synthase); cofactors: Mg2+
   enzyme: geranyl pyrophosphate synthase [Capsicum annuum], encoded by GGPPS (P80042)
   enzyme: dimethylallyltransferase [Homo sapiens], encoded by GGPS1 (O95749)
   enzyme: dimethylallyltranstransferase [Artemisia annua], encoded by FPS1 (CTI12_AA043570)
   enzyme: dimethylallyltranstransferase [Arabidopsis thaliana], encoded by FPS1 (At5g47770)
   enzyme: geranyl diphosphate synthase [Escherichia coli], encoded by ispA (b0421); cofactors: Mg2+; inhibited by iodoacetamide; located in cytosol
   enzyme: geranyl diphosphate synthase [Ips pini], encoded by GPPS (Q58GE8)
   enzyme: geranyl diphosphate synthase [Clarkia breweri], encoded by GPPS.LSU, GPPS.SSU
   enzyme: geranyl diphosphate synthase [Aspergillus stellatus], encoded by Stl-SS
3. geranyl diphosphate + isopentenyl diphosphate => (2E,6E)-farnesyl diphosphate + diphosphate (EC 2.5.1.10; FPPSYN-RXN)
   enzyme: farnesyl diphosphate synthase, gene not recorded (protein stellata-2,6,19-triene synthase); cofactors: Mg2+
   enzyme: ω,E,E-farnesyl diphosphate synthase [Homo sapiens], encoded by GGPS1 (O95749)
   enzyme: ω,E,E-farnesyl diphosphate synthase [Ginkgo biloba], encoded by FPS (Q5YJK5); located in cytosol
   enzyme: ω,E,E-farnesyl diphosphate synthase [Mycobacterium tuberculosis], encoded by Rv3398c; cofactors: Mg2+
   enzyme: ω,E,E-farnesyl diphosphate synthase [Capsicum annuum], encoded by GGPPS (P80042)
   enzyme: ω,E,E-farnesyl diphosphate synthase [Arabidopsis thaliana], encoded by FPS1 (At5g47770), FPS2 (At4g17190)
   enzyme: ω,E,E-farnesyl diphosphate synthase [Methanothermobacter marburgensis], encoded by idsA (MTBMA_c05390); activated by Mg2+ (allosteric), Mn2+ (allosteric)
   enzyme: farnesyl diphosphate synthase [Escherichia coli], encoded by ispA (b0421); cofactors: Mg2+; inhibited by iodoacetamide; located in cytosol
   enzyme: ω,E,E-farnesyl diphosphate synthase [Homo sapiens], encoded by FDPS (P14324); cofactors: Mg2+
   enzyme: farnesyl pyrophosphate synthase [Hevea brasiliensis], encoded by hbgg (Q94ID7)
   enzyme: farnesyl diphosphate synthase, gene not recorded (protein phomopsene synthase)
   enzyme: ω,E,E-farnesyl diphosphate synthase [Saccharomyces cerevisiae], encoded by FPP1 (YJL167W); located in cytoplasm
   enzyme: farnesyl diphosphate synthase [Solanum lycopersicum], encoded by LeFPS1 (O65004); cofactors: Mg2+
   enzyme: farnesyl diphosphate synthase [Diaporthe amygdali], encoded by PS
   enzyme: farnesyl diphosphate synthase [Aspergillus stellatus], encoded by Stl-SS
4. (2E,6E)-farnesyl diphosphate => (E)-α-bisabolene + diphosphate (EC 4.2.3.38; RXN-8550)
   enzyme: (E)-α-bisabolene synthase [Picea abies], encoded by TPS-Bis (Q675L6)
   enzyme: (E)-α-bisabolene synthase, gene not recorded
   enzyme: (E)-α-bisabolene synthase [Abies grandis], encoded by f-γhum (O64405)
   enzyme: (E)-alpha-bisabolene synthase [Abies grandis], encoded by f-Eαbis (f-Eαbis); located in cytosol
5. (2E,6E)-farnesyl diphosphate => (E) γ-bisabolene + diphosphate (EC 4.2.3.59; RXN-8549)
   enzyme: (E)-γ-bisabolene synthase [Pseudotsuga menziesii], encoded by TPS3 (Q4QSN4)
   enzyme: γ-bisabolene synthase [Abies grandis], encoded by f-γhum (O64405)
   enzyme: γ-bisabolene synthase [Vitis vinifera], encoded by VvPNbCur (E5GAG1)
   follows step 3
6. (2E,6E)-farnesyl diphosphate => (S)-β-bisabolene + diphosphate (EC 4.2.3.55; RXN-8429)
   enzyme: (-)-β-bisabolene synthase [Arabidopsis thaliana], encoded by AT5G44630 (At5g44630); located in cytosol
   enzyme: (S)-β-macrocarpene synthase [Zea mays], encoded by TPS6 (ZEAMMB73_Zm00001d024207); cofactors: Mg2+
   enzyme: (-)-β-bisabolene synthase [Zea mays], encoded by TPS10 (Q2NM15)
   enzyme: (-)-β-bisabolene synthase [Abies grandis], encoded by f-γhum (O64405), f-δsel1 (O64404)
   enzyme: santalene synthase, gene not recorded
   enzyme: santalene synthase [Santalum album], encoded by SSy
   enzyme: santalene synthase [Santalum austrocaledonicum], encoded by SSy
   follows step 3

Genes (37): IDI1, IPP2, idi, IDI2, fni, IPP1, idiA, FPP1, FDPS, hbgg, VrtD, GPPS, idsA, GPPS-lsu, GPPS-ssu, GGPPS, GGPS1, FPS1, ispA, GPPS.LSU, GPPS.SSU, Stl-SS, FPS, Rv3398c, FPS2, LeFPS1, PS, TPS-Bis, f-γhum, f-Eαbis, TPS3, VvPNbCur, AT5G44630, TPS6, TPS10, f-δsel1, SSy
